The regulation of proliferation and of bone-metastasis genes by ERB1 and ERB2
Estrogen Receptors β1 and β2 Have Opposing Roles in Regulating Proliferation and Bone Metastasis Genes in the Prostate Cancer Cell Line PC3. Prasenjit Dey, et al. Mol Endocrinol. 2012 Dec;26(12):1991-2003. PMC3517717, F9

The regulation of proliferation and of bone-metastasis genes by ERβ1 and ERβ2. This figure incorporates data of the genes that were found to be regulated by the expression of ERβ1 or ERβ2, together with data of their relative relationships from the proprietary software database. A, Model of the antiproliferative circuit promoted by ERβ1. The down-regulation of c-Myc, Cyclin E, and p45SKP2 and the up-regulation of Cyclin D1 result in an overall inhibition of cell growth. Also shown is the ERβ2-mediated up-regulation of c-Myc and p45SKP2, which causes ERβ2 cells to proliferate faster than the control cells. B, Pathway diagram showing how ERβ2 regulates factors that control osteoblastic and osteolytic activity by up-regulating RUNX2, Twist1, and β-catenin, resulting in increased DKK1, which controls the RANK ligand/osteoprotegerin (OPG) ratio. In addition, other genes that are either up-regulated or down-regulated by ERβ2 may have possible net effects that contribute to ERβ2-mediated effects.
